3-oxooctacosanyol-CoA (cpd40375) in ModelSEED biochemistry

formula C49H84N7O18P3S, charge -4; SMILES CCCCCCCCCCCCCCCCCCCCCCCCCC(=O)CC(=O)SCCNC(=O)CCNC(=O)[C@H](O)C(C)(C)COP(=O)([O-])OP(=O)([O-])OC[C@H]1O[C@@H](n2cnc3c(N)ncnc32)[C@H](O)[C@@H]1OP(=O)([O-])[O-]; InChIKey BGWXEUDZICRUBP-YLJNVRNNSA-J

Synonyms: 3'-phosphonatoadenosine 5'-{3-[(3R)-3-hydroxy-2,2-dimethyl-4-oxo-4-{[3-({2-[(3-oxooctacosanoyl)sulfanyl]ethyl}amino)-3-oxopropyl]amino}butyl] diphosphate}; 3-ketoC28-CoA(4-); 3-ketomontanoyl-CoA(4-); 3-ketomontanoyl-coenzyme A(4-); 3-ketooctacosanoyl-CoA(4-); 3-oxoC28-CoA(4-); 3-oxomontanoyl-CoA; 3-oxomontanoyl-CoA(4-)

MetaCyc CPD-22005; ChEBI 73976

Formed in:
- H+ + Malonyl-CoA + cerotoyl-CoA <=> CoA + CO2 + 3-oxooctacosanyol-CoA (rxn50512)
Consumed in:
- NADPH + H+ + 3-oxooctacosanyol-CoA <=> NADP + (3R)-hydroxyoctacosanoyl-CoA (rxn50948)